Beta-amyloid precursor protein (APP) processing
Dendritic Spines in Alzheimer’s Disease: How the Actin Cytoskeleton Contributes to Synaptic Failure. Silvia Pelucchi, et al. Int J Mol Sci. 2020 Feb;21(3):908. PMC7036943, Figure 1

Schematic representation of β-amyloid precursor protein (APP) processing. The vast majority of BACE1 cleavage of APP occurs into BACE1-containing acidic organelles via clathrin-dependent endocytosis. The subsequent γ-secretase activity determines the release of Aβ. Alternatively, APP can undergo a non-amyloidogenic pathway that involves the α-secretase ADAM10 and occurs largely on the plasma membrane and in the trans-Golgi network. Red arrow, exocytosis/endocytosis pathways; black arrows, enzymatic cleavage of APP.

Text mining of the figure suggests these Homo sapiens genes: APP, ADAM10, BACE1
